MNXR147333: ATP:D-glucuronate 1-phosphotransferase

Reaction: 1-phospho-alpha-D-glucuronate (MNXM1103867) + H(+) (MNXM1) + ADP (MNXM40333) = D-glucuronate (MNXM1105765) + ATP (MNXM3)
Mass and charge balanced.
Compounds:
- 1-phospho-alpha-D-glucuronate (MNXM1103867; chebi:57897), C6H8O10P, charge -3, SMILES O=C([O-])[C@H]1O[C@H](OP(=O)([O-])[O-])[C@H](O)[C@@H](O)[C@@H]1O
- H(+) (MNXM1; mnx:PROTON), H, charge 1, SMILES [H+]
- ADP (MNXM40333; chebi:456216), C10H12N5O10P2, charge -3, SMILES NC1=NC=NC2=C1N=CN2[C@@H]1O[C@H](COP(=O)([O-])OP(=O)([O-])[O-])[C@@H](O)[C@H]1O
- D-glucuronate (MNXM1105765; chebi:58720), C6H9O7, charge -1, SMILES O=C([O-])[C@H]1OC(O)[C@H](O)[C@@H](O)[C@@H]1O
- ATP (MNXM3; chebi:30616), C10H12N5O13P3, charge -4, SMILES NC1=NC=NC2=C1N=CN2[C@@H]1O[C@H](COP(=O)([O-])OP(=O)([O-])OP(=O)([O-])[O-])[C@@H](O)[C@H]1O
EC numbers: 2.7.1.43 (glucuronokinase)

The same reaction in each source database:
- KEGG R01476 (ATP:D-glucuronate 1-phosphotransferase): ATP + D-Glucuronate <=> ADP + D-Glucuronate 1-phosphate
- MetaCyc GLUCURONOKINASE-RXN: D-glucopyranuronate + ATP => alpha-D-glucuronate 1-phosphate + ADP + H+
- Rhea 17005: D-glucuronate + ATP = 1-phospho-alpha-D-glucuronate + ADP + H(+)
- ModelSEED rxn01076 (ATP:D-glucuronate 1-phosphotransferase; Glucuronokinase; R01476): ATP + Glucuronate = ADP + H+ + 1-Phospho-alpha-D-glucuronate
- ModelSEED rxn01077 (ATP:D-glucuronate 1-phosphotransferase): ATP + Glucuronate = ADP + D-Glucuronate 1-phosphate
- ModelSEED rxn32311 (Glucuronokinase; ATP:D-glucuronate 1-phosphotransferase; rxn326_v): ATP + Glucuronate = ADP + H+ + 1-Phospho-alpha-D-glucuronate
